Pyrimidine Biosynthesis in an unnamed organism
Subsystem of Thomas2014 - The effect of aspirin resistance on platelet metabolism (constraint-based modelling) (BioModels MODEL1401290000), a genome-scale metabolic model of an unnamed organism. It holds 1 reaction and 1 gene.

- ATP cytosol + Uridine cytosol -> H+ cytosol + UMP cytosol + ADP cytosol in the cytosol. uridine kinase (ATP:Uridine) (EC 2.7.1.213, 2.7.1.48), encoded by 83549.